# L-Aspartate + NADPH + H+ + Oxygen <=> N-Hydroxy-L-aspartate + NADP+ + H2O
KEGG reaction R12908

Equation:
L-Aspartate + NADPH + H+ + Oxygen <=> N-Hydroxy-L-aspartate + NADP+ + H2O

Compounds:
* H2O (C00001, H2O)
* NADPH (C00005, C21H30N7O17P3)
* NADP+ (C00006, C21H29N7O17P3)
* Oxygen (C00007, O2)
* L-Aspartate (C00049, C4H7NO4)
* H+ (C00080, H)
* N-Hydroxy-L-aspartate (C22380, C4H7NO5)

Enzymes:
* L-aspartate N-monooxygenase (nitrosuccinate-forming) (EC 1.14.13.248)

Comment:
* the first step of four-step reaction (see R12907, R12908+R12909+R12910+R12911)

Cross-references:
* RHEA: 69023
